Olfr1039 (MGI:MGI:3030873)
GO-CAM causal activity model. Organism: Mus musculus.

Annotated activities:
- Or5al5 acts causally upstream of or within G protein-coupled receptor signaling pathway [PMID 14611657]
- Or5al5 acts causally upstream of or within sensory perception of smell [PMID 14611657]
- Or5al5 has olfactory receptor activity [PMID 14611657]
Other statements:
- Or5al5 (located in membrane) [PMID 14611657]